Organism: Salmonella typhimurium LT2
Source: RegPrecise 3
Regulator type: Transcription factor
Regulation mode: repressor
Size: 3 genes in 3 operons
Method: comparative genomics reconstruction; positions are relative to the first gene's start codon

Regulated operons:
Operon fabB
  Site: GGCGTACAAGTGTACGCT at -66 (score 6.4)
  fabB (STM2378): 3-oxoacyl-[acyl-carrier-protein] synthase I
Operon fabA
  Site: AGCGTACACGTGTTAGCT at -56 (score 6.3)
  fabA (STM1067): 3-hydroxydecanoyl-[acyl-carrier-protein] dehydratase
Operon hyIII
  Site: AGCTAACATGTGTTCACT at -82 (score 4.9)
  hyIII (STM3049): COG1272: Predicted membrane protein, hemolysin III homolog

Regulon: FabR regulon
Biological process: Fatty acid biosynthesis
Effector: Unsaturated acyl-ACP; Unsaturated acyl-CoA
Regulator family: TetR
Regulator locus tag: STM4127
Regulog: FabR - Enterobacteriales
